Tetradecanoylphorbol Acetate (part 6 of 9)
Mus musculus, Comparative Toxicogenomics Database, MeSH D013755

- [Tetradecanoylphorbol Acetate co-treated with Calcium] inhibits the reaction [Zinc promotes the reaction [OPRM1 protein binds to PRKCG protein]] (PMID 18652891)
- Tetradecanoylphorbol Acetate inhibits the reaction [Morphine promotes the reaction [OPRM1 protein binds to PRKCG protein]] (PMID 18652891)
- Tetradecanoylphorbol Acetate inhibits the reaction [Zinc promotes the reaction [OPRM1 protein binds to PRKCG protein]] (PMID 18652891)
- [Tetradecanoylphorbol Acetate co-treated with [Cadmium Chloride results in increased abundance of Cadmium]] affects the expression of OR4D1 mRNA (PMID 31904401)
- [Methylcholanthrene co-treated with Tetradecanoylphorbol Acetate] results in decreased expression of P2RX7 mRNA (PMID 23519560)
- [Methylcholanthrene co-treated with Tetradecanoylphorbol Acetate] results in increased expression of P2RY1 mRNA (PMID 23519560)
- [Methylcholanthrene co-treated with Tetradecanoylphorbol Acetate] results in increased expression of PAK6 mRNA (PMID 23519560)
- [Tetradecanoylphorbol Acetate co-treated with [Cadmium Chloride results in increased abundance of Cadmium]] affects the expression of PAPSS2 mRNA (PMID 31904401)
- [Methylcholanthrene co-treated with Tetradecanoylphorbol Acetate] results in increased expression of PARD6B mRNA (PMID 23519560)
- [Methylnitronitrosoguanidine co-treated with Tetradecanoylphorbol Acetate] results in increased expression of PCBP2 mRNA (PMID 19840844)
- [9,10-Dimethyl-1,2-benzanthracene co-treated with Tetradecanoylphorbol Acetate] affects the expression of PCNA protein (PMID 25770929)
- [9,10-Dimethyl-1,2-benzanthracene co-treated with Tetradecanoylphorbol Acetate] results in increased expression of PCNA mRNA (PMID 32662567)
- [9,10-Dimethyl-1,2-benzanthracene co-treated with Tetradecanoylphorbol Acetate] results in increased expression of PCNA protein (PMID 20043298)
- beta-elemene inhibits the reaction [[9,10-Dimethyl-1,2-benzanthracene co-treated with Tetradecanoylphorbol Acetate] results in increased expression of PCNA mRNA] (PMID 32662567)
- Eugenol inhibits the reaction [[9,10-Dimethyl-1,2-benzanthracene co-treated with Tetradecanoylphorbol Acetate] results in increased expression of PCNA protein] (PMID 20043298)
- Masoprocol affects the reaction [[9,10-Dimethyl-1,2-benzanthracene co-treated with Tetradecanoylphorbol Acetate] affects the expression of PCNA protein] (PMID 25770929)
- [Methylnitronitrosoguanidine co-treated with Tetradecanoylphorbol Acetate] results in increased expression of PCNA mRNA (PMID 19840844)
- PPARD protein affects the reaction [Tetradecanoylphorbol Acetate results in increased expression of PCNA mRNA] (PMID 10866668)
- [sodium arsenite results in increased susceptibility to [9,10-Dimethyl-1,2-benzanthracene co-treated with Tetradecanoylphorbol Acetate]] which results in increased expression of PCNA protein (PMID 35364107)
- Tacrolimus affects the reaction [[9,10-Dimethyl-1,2-benzanthracene co-treated with Tetradecanoylphorbol Acetate] affects the expression of PCNA protein] (PMID 25770929)
- Tacrolimus affects the reaction [Tacrolimus affects the reaction [[9,10-Dimethyl-1,2-benzanthracene co-treated with Tetradecanoylphorbol Acetate] affects the expression of PCNA protein]] (PMID 25770929)
- [Tetradecanoylphorbol Acetate co-treated with [Cadmium Chloride results in increased abundance of Cadmium]] affects the expression of PCP4 mRNA (PMID 31904401)
- corosolic acid inhibits the reaction [Tetradecanoylphorbol Acetate results in decreased expression of PDCD4 protein] (PMID 26513295)
- maslinic acid inhibits the reaction [Tetradecanoylphorbol Acetate results in decreased expression of PDCD4 protein] (PMID 26513295)
- [Methylcholanthrene co-treated with Tetradecanoylphorbol Acetate] results in increased expression of PDE1B mRNA (PMID 23519560)
- [Methylnitronitrosoguanidine co-treated with Tetradecanoylphorbol Acetate] results in decreased expression of PDGFRA mRNA (PMID 19840844)
- [Methylnitronitrosoguanidine co-treated with Tetradecanoylphorbol Acetate] results in increased expression of PDIA3 mRNA (PMID 19840844)
- Dexamethasone inhibits the reaction [Tetradecanoylphorbol Acetate results in increased expression of PECAM1 protein] (PMID 29458014)
- [Colforsin co-treated with Tetradecanoylphorbol Acetate] results in increased expression of PER1 mRNA (PMID 23291558)
- [Methylcholanthrene co-treated with Tetradecanoylphorbol Acetate] results in decreased expression of PHKA2 mRNA (PMID 23519560)
- [Methylcholanthrene co-treated with Tetradecanoylphorbol Acetate] results in increased expression of PIK3CB mRNA (PMID 23519560)
- [Methylcholanthrene co-treated with Tetradecanoylphorbol Acetate] results in increased expression of PIK3CD mRNA (PMID 23519560)
- TAC 101 inhibits the reaction [Tetradecanoylphorbol Acetate results in increased expression of PLAU protein] (PMID 9848099)
- [Methylcholanthrene co-treated with Tetradecanoylphorbol Acetate] results in increased expression of PLCG2 mRNA (PMID 23519560)
- [Tetradecanoylphorbol Acetate co-treated with [Cadmium Chloride results in increased abundance of Cadmium]] affects the expression of PLXDC2 mRNA (PMID 31904401)
- [Methylcholanthrene co-treated with Tetradecanoylphorbol Acetate] results in decreased expression of PPBP mRNA (PMID 23519560)
- [Tetradecanoylphorbol Acetate co-treated with [Cadmium Chloride results in increased abundance of Cadmium]] affects the expression of PPP1R1B mRNA (PMID 31904401)
- [Methylcholanthrene co-treated with Tetradecanoylphorbol Acetate] results in increased expression of PREX1 mRNA (PMID 23519560)
- 2-tert-butylhydroquinone inhibits the reaction [[Tetradecanoylphorbol Acetate co-treated with Ionomycin] results in increased expression of PRF1 protein] (PMID 30171972)
- [Tetradecanoylphorbol Acetate co-treated with Ionomycin] results in increased expression of PRF1 protein (PMID 30171972)
- [Tetradecanoylphorbol Acetate co-treated with [Cadmium Chloride results in increased abundance of Cadmium]] affects the expression of PRICKLE1 mRNA (PMID 31904401)
- 4-(5-benzo(1,3)dioxol-5-yl-4-pyridin-2-yl-1H-imidazol-2-yl)benzamide inhibits the reaction [Tetradecanoylphorbol Acetate results in increased activity of PRKCA protein] (PMID 20172950)
- bicyclol inhibits the reaction [Tetradecanoylphorbol Acetate results in increased expression of PRKCA mRNA] (PMID 17106253)
- bisindolylmaleimide I inhibits the reaction [Tetradecanoylphorbol Acetate results in increased activity of PRKCA protein] (PMID 20172950)
- calphostin C inhibits the reaction [Tetradecanoylphorbol Acetate affects the localization of PRKCA protein] (PMID 16343552)
- Egtazic Acid inhibits the reaction [Tetradecanoylphorbol Acetate results in increased activity of PRKCA protein] (PMID 20172950)
- PRKCA protein promotes the reaction [[Tetradecanoylphorbol Acetate results in increased expression of and results in increased phosphorylation of STAR protein] which results in increased abundance of Progesterone] (PMID 21047949)
- PRKCA protein promotes the reaction [Tetradecanoylphorbol Acetate results in increased expression of STAR mRNA] (PMID 21047949)
- PRKCA protein promotes the reaction [Tetradecanoylphorbol Acetate results in increased expression of STAR protein] (PMID 21047949)
- Tetradecanoylphorbol Acetate binds to and affects the localization of PRKCA protein (PMID 22020176)
- Tetradecanoylphorbol Acetate results in increased activity of and results in increased localization of PRKCA protein (PMID 16099101)
- Tetradecanoylphorbol Acetate results in increased expression of and results in increased phosphorylation of PRKCA protein (PMID 21047949)
- TGFB1 affects the reaction [Tetradecanoylphorbol Acetate results in increased activity of PRKCA protein] (PMID 20172950)
- TGFB1 promotes the reaction [Tetradecanoylphorbol Acetate results in increased activity of PRKCA protein] (PMID 20172950)
- PRKCD protein promotes the reaction [[Tetradecanoylphorbol Acetate results in increased expression of and results in increased phosphorylation of STAR protein] which results in increased abundance of Progesterone] (PMID 21047949)
- PRKCD protein promotes the reaction [Tetradecanoylphorbol Acetate results in increased expression of STAR mRNA] (PMID 21047949)
- PRKCD protein promotes the reaction [Tetradecanoylphorbol Acetate results in increased expression of STAR protein] (PMID 21047949)
- Tetradecanoylphorbol Acetate promotes the reaction [Quercetin affects the localization of PRKCD protein] (PMID 15538571)
- Tetradecanoylphorbol Acetate results in increased expression of and results in increased phosphorylation of PRKCD protein (PMID 21047949)
- bisindolylmaleimide I inhibits the reaction [Tetradecanoylphorbol Acetate promotes the reaction [PRKCE protein binds to STAT3 protein]] (PMID 24496235)
- PRKCE protein promotes the reaction [Tetradecanoylphorbol Acetate results in increased activity of RAF1 protein] (PMID 14623285)
- PRKCE protein promotes the reaction [[Tetradecanoylphorbol Acetate results in increased expression of and results in increased phosphorylation of STAR protein] which results in increased abundance of Progesterone] (PMID 21047949)
- PRKCE protein promotes the reaction [Tetradecanoylphorbol Acetate results in increased expression of STAR mRNA] (PMID 21047949)
- SOD2 protein inhibits the reaction [Tetradecanoylphorbol Acetate results in increased activity of PRKCE protein] (PMID 11507057)
- Tetradecanoylphorbol Acetate promotes the reaction [PRKCE protein binds to STAT3 protein] (PMID 24496235)
- Tetradecanoylphorbol Acetate results in increased activity of and results in increased localization of PRKCE protein (PMID 16099101)
- Tetradecanoylphorbol Acetate results in increased expression of and results in increased phosphorylation of PRKCE protein (PMID 21047949)
- PRKD1 protein promotes the reaction [[Tetradecanoylphorbol Acetate results in increased expression of and results in increased phosphorylation of STAR protein] which results in increased abundance of Progesterone] (PMID 21047949)
- PRKD1 protein promotes the reaction [Tetradecanoylphorbol Acetate results in increased expression of STAR mRNA] (PMID 21047949)
- PRKD1 protein promotes the reaction [Tetradecanoylphorbol Acetate results in increased expression of STAR protein] (PMID 21047949)
- Tetradecanoylphorbol Acetate results in increased expression of and results in increased phosphorylation of PRKD1 protein (PMID 21047949)
- corosolic acid inhibits the reaction [Tetradecanoylphorbol Acetate results in increased expression of PRL2C2 mRNA] (PMID 32135139)
- 2-(2-amino-3-methoxyphenyl)-4H-1-benzopyran-4-one inhibits the reaction [Tetradecanoylphorbol Acetate results in decreased cleavage of PROCR protein] (PMID 24632454)
- pyrazolanthrone inhibits the reaction [Tetradecanoylphorbol Acetate results in decreased cleavage of PROCR protein] (PMID 24632454)
- SB 203580 inhibits the reaction [Tetradecanoylphorbol Acetate results in decreased cleavage of PROCR protein] (PMID 24632454)
- [Tetradecanoylphorbol Acetate co-treated with [Cadmium Chloride results in increased abundance of Cadmium]] affects the expression of PRXL2B mRNA (PMID 31904401)
- [PSMB8 protein co-treated with PSMB10 protein] affects the reaction [[Tetradecanoylphorbol Acetate co-treated with Ionomycin] results in increased expression of TBX21 mRNA] (PMID 22398747)
- [PSMB8 protein co-treated with PSMB10 protein] affects the susceptibility to [Tetradecanoylphorbol Acetate co-treated with Ionomycin] (PMID 22398747)
- [Methylcholanthrene co-treated with Tetradecanoylphorbol Acetate] results in decreased expression of PTGFR mRNA (PMID 23519560)
- pyrrolidine dithiocarbamic acid inhibits the reaction [Tetradecanoylphorbol Acetate results in increased expression of PTGS1 protein] (PMID 12086399)
- yakuchinone-A inhibits the reaction [Tetradecanoylphorbol Acetate results in increased expression of PTGS1 protein] (PMID 12086399)
- yakuchinone B inhibits the reaction [Tetradecanoylphorbol Acetate results in increased expression of PTGS1 protein] (PMID 12086399)
- 3-(4-methylphenylsulfonyl)-2-propenenitrile inhibits the reaction [Tetradecanoylphorbol Acetate results in increased expression of PTGS2 protein] (PMID 16474181)
- 3-methylquercetin inhibits the reaction [Tetradecanoylphorbol Acetate results in increased expression of PTGS2 protein] (PMID 24337631)
- [9,10-Dimethyl-1,2-benzanthracene co-treated with Tetradecanoylphorbol Acetate] results in increased expression of PTGS2 protein (PMID 32662567)
- Anti-Inflammatory Agents inhibits the reaction [Tetradecanoylphorbol Acetate results in increased expression of PTGS2 mRNA] (PMID 24304388)
- Anti-Inflammatory Agents inhibits the reaction [Tetradecanoylphorbol Acetate results in increased expression of PTGS2 protein] (PMID 24304388)
- beta-elemene inhibits the reaction [[9,10-Dimethyl-1,2-benzanthracene co-treated with Tetradecanoylphorbol Acetate] results in increased expression of PTGS2 protein] (PMID 32662567)
- caffeic acid inhibits the reaction [Tetradecanoylphorbol Acetate results in increased expression of PTGS2 protein] (PMID 22036979)
- Capsaicin inhibits the reaction [Tetradecanoylphorbol Acetate results in increased expression of PTGS2 protein] (PMID 14530214)
- Capsaicin inhibits the reaction [[Tetradecanoylphorbol Acetate results in increased expression of PTGS2 protein] which results in increased abundance of Dinoprostone] (PMID 14530214)
- Capsaicin promotes the reaction [Tetradecanoylphorbol Acetate results in increased expression of PTGS2 mRNA] (PMID 20660715)
- Capsaicin promotes the reaction [Tetradecanoylphorbol Acetate results in increased expression of PTGS2 protein] (PMID 20660715)
- Chlorogenic Acid inhibits the reaction [Tetradecanoylphorbol Acetate results in increased activity of and results in increased expression of PTGS2 protein] (PMID 20026373)
- corosolic acid analog inhibits the reaction [Tetradecanoylphorbol Acetate results in increased expression of PTGS2 mRNA] (PMID 26513295)
- corosolic acid analog inhibits the reaction [Tetradecanoylphorbol Acetate results in increased expression of PTGS2 protein] (PMID 26513295)
- corosolic acid inhibits the reaction [Tetradecanoylphorbol Acetate results in increased expression of PTGS2 mRNA] (PMID 26513295)
- corosolic acid inhibits the reaction [Tetradecanoylphorbol Acetate results in increased expression of PTGS2 protein] (PMID 26513295)
- decursin inhibits the reaction [Tetradecanoylphorbol Acetate results in increased expression of PTGS2 protein] (PMID 31351099)
- Dexamethasone inhibits the reaction [Tetradecanoylphorbol Acetate results in increased expression of PTGS2 protein] (PMID 29458014)
- Eugenol inhibits the reaction [[Tetradecanoylphorbol Acetate co-treated with 9,10-Dimethyl-1,2-benzanthracene] results in increased expression of PTGS2 protein] (PMID 20043298)
- Eugenol inhibits the reaction [Tetradecanoylphorbol Acetate results in increased expression of PTGS2 protein] (PMID 20043298)
- geraniol inhibits the reaction [Tetradecanoylphorbol Acetate results in increased expression of PTGS2 protein] (PMID 22760862, 23399806)
- gingerol inhibits the reaction [Tetradecanoylphorbol Acetate results in increased expression of PTGS2 protein] (PMID 18683823)
- ginsenoside Re metabolite inhibits the reaction [Tetradecanoylphorbol Acetate results in increased expression of PTGS2 mRNA] (PMID 16557482)
- ginsenoside Rh1 inhibits the reaction [Tetradecanoylphorbol Acetate results in increased expression of PTGS2 mRNA] (PMID 16557482)
- Glucaric Acid inhibits the reaction [[Tetradecanoylphorbol Acetate co-treated with 9,10-Dimethyl-1,2-benzanthracene] results in increased expression of PTGS2 mRNA] (PMID 23835587)
- honokiol analog inhibits the reaction [Tetradecanoylphorbol Acetate results in increased expression of PTGS2 protein] (PMID 19539808)
- Hydrolyzable Tannins inhibits the reaction [Tetradecanoylphorbol Acetate results in increased activity of and results in increased expression of PTGS2 protein] (PMID 20026373)
- maslinic acid analog inhibits the reaction [Tetradecanoylphorbol Acetate results in increased expression of PTGS2 protein] (PMID 26513295)
- maslinic acid inhibits the reaction [Tetradecanoylphorbol Acetate results in increased expression of PTGS2 mRNA] (PMID 26513295)
- maslinic acid inhibits the reaction [Tetradecanoylphorbol Acetate results in increased expression of PTGS2 protein] (PMID 26513295)
- morusin inhibits the reaction [Tetradecanoylphorbol Acetate results in increased expression of PTGS2 protein] (PMID 28108223)
- myricetin inhibits the reaction [Tetradecanoylphorbol Acetate results in increased expression of PTGS2 mRNA] (PMID 17944529)
- myricetin inhibits the reaction [Tetradecanoylphorbol Acetate results in increased expression of PTGS2 protein] (PMID 17944529)
- Oleanolic Acid inhibits the reaction [Tetradecanoylphorbol Acetate results in increased expression of PTGS2 mRNA] (PMID 26513295)
- Oleanolic Acid inhibits the reaction [Tetradecanoylphorbol Acetate results in increased expression of PTGS2 protein] (PMID 26513295)
- Phycocyanin inhibits the reaction [Tetradecanoylphorbol Acetate results in increased expression of PTGS2 mRNA] (PMID 22986104)
- Phycocyanin inhibits the reaction [Tetradecanoylphorbol Acetate results in increased expression of PTGS2 protein] (PMID 22986104)
- piperine inhibits the reaction [Tetradecanoylphorbol Acetate promotes the reaction [PTGS2 protein results in increased chemical synthesis of Dinoprostone]] (PMID 22542552)
- piperine inhibits the reaction [Tetradecanoylphorbol Acetate results in increased activity of PTGS2 protein] (PMID 22542552)
- piperine inhibits the reaction [Tetradecanoylphorbol Acetate results in increased expression of PTGS2 mRNA] (PMID 22542552)
- piperine inhibits the reaction [Tetradecanoylphorbol Acetate results in increased expression of PTGS2 protein] (PMID 22542552)
- protocatechuic acid inhibits the reaction [Tetradecanoylphorbol Acetate results in increased activity of and results in increased expression of PTGS2 protein] (PMID 20026373)
- pterostilbene inhibits the reaction [Tetradecanoylphorbol Acetate results in increased activity of PTGS2 protein] (PMID 18551458)
- [Resveratrol co-treated with Glucaric Acid] inhibits the reaction [[Tetradecanoylphorbol Acetate co-treated with 9,10-Dimethyl-1,2-benzanthracene] results in increased expression of PTGS2 mRNA] (PMID 23835587)
- Resveratrol inhibits the reaction [[Tetradecanoylphorbol Acetate co-treated with 9,10-Dimethyl-1,2-benzanthracene] results in increased expression of PTGS2 mRNA] (PMID 23835587)
- Resveratrol inhibits the reaction [Tetradecanoylphorbol Acetate results in increased activity of PTGS2 protein] (PMID 18551458)
- Resveratrol inhibits the reaction [Tetradecanoylphorbol Acetate results in increased expression of PTGS2] (PMID 15630167, 26100520)
- Resveratrol inhibits the reaction [Tetradecanoylphorbol Acetate results in increased expression of PTGS2 protein] (PMID 10718345, 16474181)
- Resveratrol promotes the reaction [Ursolic Acid inhibits the reaction [Tetradecanoylphorbol Acetate results in increased expression of PTGS2]] (PMID 26100520)
- RTKI cpd inhibits the reaction [TRPV1 gene mutant form promotes the reaction [[Tetradecanoylphorbol Acetate co-treated with Capsaicin] results in increased expression of PTGS2 protein]] (PMID 20660715)
- SGA 360 inhibits the reaction [Tetradecanoylphorbol Acetate results in increased expression of PTGS2 mRNA] (PMID 20423157)
- shogaol inhibits the reaction [Tetradecanoylphorbol Acetate results in increased expression of PTGS2 protein] (PMID 18683823)
- SRC mutant form inhibits the reaction [Capsaicin promotes the reaction [Tetradecanoylphorbol Acetate results in increased expression of PTGS2 mRNA]] (PMID 20660715)
- [Tetradecanoylphorbol Acetate co-treated with 9,10-Dimethyl-1,2-benzanthracene] results in increased expression of PTGS2 mRNA (PMID 23835587)
- [Tetradecanoylphorbol Acetate co-treated with 9,10-Dimethyl-1,2-benzanthracene] results in increased expression of PTGS2 protein (PMID 20043298)
- [Tetradecanoylphorbol Acetate co-treated with Capsaicin] results in increased expression of PTGS2 protein (PMID 20660715)
- Tetradecanoylphorbol Acetate inhibits the reaction [helioxanthin inhibits the reaction [[Arecoline co-treated with 4-nitroquinolone-1-oxide] results in increased expression of PTGS2 protein]] (PMID 26464283)
- Tetradecanoylphorbol Acetate inhibits the reaction [taiwanin C results in decreased expression of PTGS2 protein] (PMID 26537528)
- Tetradecanoylphorbol Acetate promotes the reaction [PTGS2 protein results in increased chemical synthesis of Dinoprostone] (PMID 22542552)
- Tetradecanoylphorbol Acetate promotes the reaction [Tetrachlorodibenzodioxin results in increased expression of PTGS2 mRNA] (PMID 19063610)
- Tetradecanoylphorbol Acetate results in increased activity of and results in increased expression of PTGS2 protein (PMID 20026373)
- [Tetradecanoylphorbol Acetate results in increased expression of PTGS2 protein] which results in increased abundance of Dinoprostone (PMID 14530214, 22359662)
- TGFB1 affects the reaction [Tetradecanoylphorbol Acetate results in increased expression of PTGS2 mRNA] (PMID 20172950)
- Tosylphenylalanyl Chloromethyl Ketone inhibits the reaction [Tetradecanoylphorbol Acetate results in increased expression of PTGS2 protein] (PMID 17944529)
- TRPV1 gene mutant form promotes the reaction [[Tetradecanoylphorbol Acetate co-treated with Capsaicin] results in increased expression of PTGS2 protein] (PMID 20660715)
- U 0126 inhibits the reaction [TRPV1 gene mutant form promotes the reaction [[Tetradecanoylphorbol Acetate co-treated with Capsaicin] results in increased expression of PTGS2 protein]] (PMID 20660715)
- [Ursolic Acid co-treated with Glucaric Acid] inhibits the reaction [[Tetradecanoylphorbol Acetate co-treated with 9,10-Dimethyl-1,2-benzanthracene] results in increased expression of PTGS2 mRNA] (PMID 23835587)
- Ursolic Acid inhibits the reaction [[Tetradecanoylphorbol Acetate co-treated with 9,10-Dimethyl-1,2-benzanthracene] results in increased expression of PTGS2 mRNA] (PMID 23835587)
- Ursolic Acid inhibits the reaction [Tetradecanoylphorbol Acetate results in increased expression of PTGS2] (PMID 26100520)
- Ursolic Acid inhibits the reaction [Tetradecanoylphorbol Acetate results in increased expression of PTGS2 mRNA] (PMID 26513295)
- Ursolic Acid inhibits the reaction [Tetradecanoylphorbol Acetate results in increased expression of PTGS2 protein] (PMID 26513295)
- Ursolic Acid promotes the reaction [Resveratrol inhibits the reaction [Tetradecanoylphorbol Acetate results in increased expression of PTGS2]] (PMID 26100520)
- yakuchinone-A inhibits the reaction [Tetradecanoylphorbol Acetate results in increased expression of PTGS2 mRNA] (PMID 12201673)
- yakuchinone-A inhibits the reaction [Tetradecanoylphorbol Acetate results in increased expression of PTGS2 protein] (PMID 12201673)
- yakuchinone B inhibits the reaction [Tetradecanoylphorbol Acetate results in increased expression of PTGS2 mRNA] (PMID 12201673)
- yakuchinone B inhibits the reaction [Tetradecanoylphorbol Acetate results in increased expression of PTGS2 protein] (PMID 12201673)
- zerumbone inhibits the reaction [Tetradecanoylphorbol Acetate results in increased expression of PTGS2 protein] (PMID 15122579)
- [Methylnitronitrosoguanidine co-treated with Tetradecanoylphorbol Acetate] results in decreased expression of PTN mRNA (PMID 19840844)
- [Methylnitronitrosoguanidine co-treated with Tetradecanoylphorbol Acetate] results in increased expression of PTTG1 mRNA (PMID 19840844)
- bisindolylmaleimide I inhibits the reaction [Tetradecanoylphorbol Acetate results in increased activity of RAF1 protein] (PMID 14623285)
- cypermethrin promotes the reaction [[Hydrogen Peroxide co-treated with Tetradecanoylphorbol Acetate] results in increased activity of RAF1 protein] (PMID 14623285)
- dephostatin promotes the reaction [[Hydrogen Peroxide co-treated with Tetradecanoylphorbol Acetate] results in increased activity of RAF1 protein] (PMID 14623285)
- geraniol inhibits the reaction [[Tetradecanoylphorbol Acetate co-treated with 9,10-Dimethyl-1,2-benzanthracene] results in increased expression of RAF1 protein] (PMID 22760862)
- [Hydrogen Peroxide co-treated with Tetradecanoylphorbol Acetate] results in increased activity of RAF1 protein (PMID 14623285)
- Okadaic Acid inhibits the reaction [[Hydrogen Peroxide co-treated with Tetradecanoylphorbol Acetate] results in increased activity of RAF1 protein] (PMID 14623285)
- perillyl alcohol inhibits the reaction [Tetradecanoylphorbol Acetate results in increased expression of RAF1 protein] (PMID 19161993)
- tautomycin inhibits the reaction [[Hydrogen Peroxide co-treated with Tetradecanoylphorbol Acetate] results in increased activity of RAF1 protein] (PMID 14623285)
- [Tetradecanoylphorbol Acetate co-treated with 9,10-Dimethyl-1,2-benzanthracene] results in increased expression of RAF1 protein (PMID 22760862)
- [Tetradecanoylphorbol Acetate co-treated with [Cadmium Chloride results in increased abundance of Cadmium]] affects the expression of RASAL3 mRNA (PMID 31904401)
- corosolic acid inhibits the reaction [Tetradecanoylphorbol Acetate results in decreased methylation of RASSF2 gene] (PMID 32135139)
- 3-(4-methylphenylsulfonyl)-2-propenenitrile inhibits the reaction [Tetradecanoylphorbol Acetate affects the localization of and results in increased activity of RELA protein] (PMID 16474181)
- Chlorogenic Acid inhibits the reaction [Tetradecanoylphorbol Acetate results in increased activity of RELA protein] (PMID 20026373)
- decursin inhibits the reaction [Tetradecanoylphorbol Acetate results in increased expression of RELA protein] (PMID 31351099)
- Eugenol inhibits the reaction [[Tetradecanoylphorbol Acetate co-treated with 9,10-Dimethyl-1,2-benzanthracene] results in increased expression of RELA protein] (PMID 20043298)
- geraniol inhibits the reaction [Tetradecanoylphorbol Acetate results in increased expression of RELA protein] (PMID 23399806)
- honokiol analog inhibits the reaction [Tetradecanoylphorbol Acetate results in increased localization of and results in increased activity of RELA protein] (PMID 19539808)
- Hydrolyzable Tannins inhibits the reaction [Tetradecanoylphorbol Acetate results in increased activity of RELA protein] (PMID 20026373)
- Hydrolyzable Tannins inhibits the reaction [Tetradecanoylphorbol Acetate results in increased localization of RELA protein] (PMID 20026373)
- Lipopolysaccharides analog inhibits the reaction [Tetradecanoylphorbol Acetate results in increased phosphorylation of RELA protein] (PMID 23899529)
- morusin inhibits the reaction [Tetradecanoylphorbol Acetate results in increased activity of RELA protein] (PMID 28108223)
- piperine inhibits the reaction [Tetradecanoylphorbol Acetate results in increased phosphorylation of and affects the localization of RELA protein] (PMID 22542552)
